A biochemical reaction

Equation
alpha-D-Glucose 6-phosphate <=> beta-D-Fructose 6-phosphate

Compounds
* alpha-D-Glucose 6-phosphate (C00668, C6H13O9P)
* beta-D-Fructose 6-phosphate (C05345, C6H13O9P)

Substrate-product pairs
* alpha-D-Glucose 6-phosphate / beta-D-Fructose 6-phosphate (RC00376)

Pathways
* Glycolysis / Gluconeogenesis (map00010)
* Pentose phosphate pathway (map00030)
* Amino sugar and nucleotide sugar metabolism (map00520)
* Metabolic pathways (map01100)
* Biosynthesis of secondary metabolites (map01110)
* Microbial metabolism in diverse environments (map01120)
* Carbon metabolism (map01200)

Modules
* Glycolysis (Embden-Meyerhof pathway), glucose => pyruvate (M00001)
* Pentose phosphate pathway (Pentose phosphate cycle) (M00004)
* Ascorbate biosynthesis, plants, glucose-6P => ascorbate (M00114)
* UDP-N-acetyl-D-glucosamine biosynthesis, eukaryotes, glucose => UDP-GlcNAc (M00892)
* UDP-N-acetyl-D-glucosamine biosynthesis, prokaryotes, glucose => UDP-GlcNAc (M00909)

Name of this reaction: alpha-D-Glucose 6-phosphate ketol-isomerase
KEGG reaction R02740

Enzymes
* glucose-6-phosphate isomerase (EC 5.3.1.9)

Orthologs
* glucose-6-phosphate isomerase (GPI, pgi, K01810): human GPI; budding yeast PGI1; Arabidopsis PGI1, AT5G42740; E. coli pgi
* glucose-6-phosphate isomerase, archaeal (pgi1, K06859)
* transaldolase / glucose-6-phosphate isomerase (tal-pgi, K13810)
* glucose/mannose-6-phosphate isomerase (pgi-pmi, K15916)

Comment
* reversible
